Organism: Pseudomonas aeruginosa PAO1
Location: Outer Membrane Vesicle
Specific function: cytochrome-c oxidase activity, electron carrier activity, heme binding

Protein: Cytochrome c oxidase, cbb3-type, CcoO subunit (ccoO1, PA1553); also called fixO; ccoO